Automatic matches of the figure's words to Homo sapiens gene names (unchecked): PLCB3, PLCB4, PLCG1, PLCB1, PLCE1, PLCD4, PLCD3, PLCB2, PLCD1, PLCG2, PLCZ1

Caption: Proposed model of the mechanism of α1, α2, and βAR regulating NMDAR function. βAR enhances NMDAR currents through cAMP-PKA pathways, whereas α2AR reduces NMDAR activity by inhibiting the same pathway or presynaptic glutamate secretion. α1AR, which is a protein-coupled receptor, decreases NMDAR activity through PLC-IP3 signals.
Paper: Involvement of Cholinergic, Adrenergic, and Glutamatergic Network Modulation with Cognitive Dysfunction in Alzheimer’s Disease. Yu-Jung Cheng, et al. Int J Mol Sci. 2021 Mar;22(5):2283. PMC7956475, F1
Pathway figure: Proposed model of the mechanism of A1, A2, and BAR regulating NMDAR function
